MNXR129905: 20alpha-hydroxysteroid dehydrogenase

Reaction: 11beta,17alpha,20alpha,21-Tetrahydroxy-4-pregnene-3-one + NADP(+) = cortisone + NADPH
Not balanced or not checked.
Compounds:
- 11beta,17alpha,20alpha,21-Tetrahydroxy-4-pregnene-3-one (MNXM165521; sabiorkM:25754), C21H32O5, charge 0, SMILES C[C@]12CCC(=O)C=C1CC[C@@H]1[C@@H]2[C@@H](O)C[C@@]2(C)[C@H]1CC[C@]2(O)C(O)CO
- NADP(+) (MNXM5; chebi:58349), C21H25N7O17P3, charge -3, SMILES NC(=O)C1=CC=C[N+]([C@@H]2O[C@H](COP(=O)([O-])OP(=O)([O-])OC[C@H]3O[C@@H](N4C=NC5=C4N=CN=C5N)[C@H](OP(=O)([O-])[O-])[C@@H]3O)[C@@H](O)[C@H]2O)=C1
- cortisone (MNXM731048; chebi:16962), C21H28O5, charge 0, SMILES C[C@]12CCC(=O)C=C1CC[C@@H]1[C@@H]2C(=O)C[C@@]2(C)[C@H]1CC[C@]2(O)C(=O)CO
- NADPH (MNXM738702; chebi:57783), C21H26N7O17P3, charge -4, SMILES NC(=O)C1=CN([C@@H]2O[C@H](COP(=O)([O-])OP(=O)([O-])OC[C@H]3O[C@@H](N4C=NC5=C4N=CN=C5N)[C@H](OP(=O)([O-])[O-])[C@@H]3O)[C@@H](O)[C@H]2O)C=CC1
EC numbers: 1.1.1.149 (20alpha-hydroxysteroid dehydrogenase)

The same reaction in each source database:
- SABIO-RK 10639: H+ + NADPH + Cortisone = NADP+ + 11beta,17alpha,20alpha,21-Tetrahydroxy-4-pregnene-3-one
